8-methylthiooctylhydroximoyl-glutathione (cpd23402) in ModelSEED biochemistry

formula C19H33N4O7S2, charge -1, mass 494.0; SMILES CSCCCCCCC/C(=N/O)SC[C@H](NC(=O)CC[C@H]([NH3+])C(=O)[O-])C(=O)NCC(=O)[O-]; InChIKey BTIMTMCNIPNGRC-AFLXUTJMSA-M

Synonyms: (E)-1-(glutathion-S-yl)-N-hydroxy-omega-(methylsulfanyl)octan-1-imine; (Z)-1-(glutathion-S-yl)-N-hydroxy-omega-(methylsulfanyl)octan-1-imine

MetaCyc CPD-12402

Formed in:
- GSH + 8-methylthiooctanonitrile oxide => H2O + 8-methylthiooctylhydroximoyl-glutathione (rxn21815)
- O2 + GSH + 8-Methylthiooctanaldoxime + Reduced flavin <=> 2 H2O + H+ + Flavin + 8-methylthiooctylhydroximoyl-glutathione (rxn44451)
Consumed in:
- H2O + 8-methylthiooctylhydroximoyl-glutathione <=> L-Glutamate + 8-methylthiooctylhydroximoyl-cysteinylglycine (rxn21823, EC 3.4.19.16)